Dichlorvos
Drosophila melanogaster, Comparative Toxicogenomics Database, MeSH D004006

Dichlorvos results in decreased expression of mRNA:
- Ilp2, Ilp3, Ilp5 (PMID 31319158)
- Acp36DE, SP (PMID 17618723)

Dichlorvos results in increased activity of protein:
- Decay, CASP9, GSR (PMID 17640809)
- Cat, Sod1 (PMID 16023296)

Dichlorvos results in decreased phosphorylation of protein:
- Akt, foxo (PMID 31319158)

Dichlorvos results in decreased expression of protein:
- Glut1 (PMID 31319158)
- SP (PMID 17618723)

Dichlorvos results in increased expression of mRNA:
- Glut1, InR (PMID 31319158)

Dichlorvos results in increased expression of protein:
- grim, rpr (PMID 17640809)

Dichlorvos results in decreased activity of protein:
- Ace (PMID 16023296)

Interactions in context:
- [Amitrole co-treated with Ditiocarb] promotes the reaction [Dichlorvos results in increased activity of CASP3 protein] (PMID 17640809)
- Quercetin promotes the reaction [Dichlorvos results in increased activity of CASP3 protein] (PMID 17640809)
- [Amitrole co-treated with Ditiocarb] promotes the reaction [Dichlorvos results in increased activity of CASP9 protein] (PMID 17640809)
- Quercetin promotes the reaction [Dichlorvos results in increased activity of CASP9 protein] (PMID 17640809)
- [Amitrole co-treated with Ditiocarb] inhibits the reaction [Dichlorvos results in increased activity of CAT protein] (PMID 17640809)
- MTH gene mutant form promotes the reaction [Dichlorvos results in increased activity of CAT protein] (PMID 25746179)
- Quercetin promotes the reaction [Dichlorvos results in increased activity of CAT protein] (PMID 17640809)
- Dichlorvos inhibits the reaction [EST-6 protein results in increased metabolism of Formic Acid Esters] (PMID 30586)
- [Amitrole co-treated with Ditiocarb] promotes the reaction [Dichlorvos results in increased expression of GSR protein] (PMID 17640809)
- Quercetin promotes the reaction [Dichlorvos results in increased activity of GSR protein] (PMID 17640809)
- MTH gene mutant form results in decreased susceptibility to Dichlorvos (PMID 25746179)
- [Amitrole co-treated with Ditiocarb] inhibits the reaction [Dichlorvos results in increased activity of SOD1 protein] (PMID 17640809)
- Quercetin promotes the reaction [Dichlorvos results in increased activity of SOD1 protein] (PMID 17640809)

Effects on cell and tissue processes:
- Dichlorvos results in increased activation of cysteine-type endopeptidase activity, in Tissues (PMID 25746179)
- MTH gene mutant form inhibits the reaction [Dichlorvos results in increased activation of cysteine-type endopeptidase activity], in Tissues (PMID 25746179)
- Dichlorvos results in decreased adult locomotory behavior (PMID 25746179)
- MTH gene mutant form inhibits the reaction [Dichlorvos results in decreased adult locomotory behavior] (PMID 25746179)
- MTH protein promotes the reaction [Dichlorvos results in decreased adult locomotory behavior] (PMID 25746179)
- Dichlorvos results in decreased cell redox homeostasis, in Tissues (PMID 25746179)
- MTH gene mutant form inhibits the reaction [Dichlorvos results in decreased cell redox homeostasis], in Tissues (PMID 25746179)
- Dichlorvos affects determination of adult lifespan (PMID 25746179)
- MTH gene mutant form inhibits the reaction [Dichlorvos affects determination of adult lifespan] (PMID 25746179)
- [Dichlorvos affects fatty acid homeostasis] which results in increased abundance of Fatty Acids, Nonesterified (PMID 31319158)
- [Dichlorvos affects glucose homeostasis] which results in increased abundance of Glucose (PMID 31319158)
- [Dichlorvos affects glucose homeostasis] which results in increased abundance of Glucose, in Hemolymph (PMID 31319158)
- Dichlorvos affects glutathione metabolic process, in Tissues (PMID 25746179)
- [Dichlorvos affects glutathione metabolic process] which results in decreased abundance of Glutathione, in Tissues (PMID 25746179)
- MTH gene mutant form inhibits the reaction [Dichlorvos affects glutathione metabolic process], in Tissues (PMID 25746179)
- MTH gene mutant form inhibits the reaction [[Dichlorvos affects glutathione metabolic process] which results in decreased abundance of Glutathione], in Tissues (PMID 25746179)
- MTH protein promotes the reaction [Dichlorvos affects glutathione metabolic process], in Tissues (PMID 25746179)
- MTH protein promotes the reaction [[Dichlorvos affects glutathione metabolic process] which results in decreased abundance of Glutathione], in Tissues (PMID 25746179)
- Dichlorvos results in increased lipid oxidation, in Tissues (PMID 25746179)
- [Dichlorvos results in increased lipid oxidation] which results in increased abundance of Malondialdehyde, in Tissues (PMID 25746179)
- MTH gene mutant form inhibits the reaction [Dichlorvos results in increased lipid oxidation], in Tissues (PMID 25746179)
- MTH gene mutant form inhibits the reaction [[Dichlorvos results in increased lipid oxidation] which results in increased abundance of Malondialdehyde], in Tissues (PMID 25746179)
- Dichlorvos results in decreased positive regulation of eclosion (PMID 25746179)
- MTH gene mutant form inhibits the reaction [Dichlorvos results in decreased positive regulation of eclosion] (PMID 25746179)
- Dichlorvos results in increased positive regulation of reactive oxygen species biosynthetic process, in Tissues (PMID 25746179)
- MTH gene mutant form inhibits the reaction [Dichlorvos results in increased positive regulation of reactive oxygen species biosynthetic process], in Tissues (PMID 25746179)
- MTH protein promotes the reaction [Dichlorvos results in increased positive regulation of reactive oxygen species biosynthetic process], in Tissues (PMID 25746179)
- Dichlorvos results in increased positive regulation of superoxide dismutase activity, in Tissues (PMID 25746179)
- MTH gene mutant form promotes the reaction [Dichlorvos results in increased positive regulation of superoxide dismutase activity], in Tissues (PMID 25746179)
- Dichlorvos results in increased protein oxidation, in Tissues (PMID 25746179)
- MTH gene mutant form inhibits the reaction [Dichlorvos results in increased protein oxidation], in Tissues (PMID 25746179)
- [Dichlorvos affects trehalose metabolic process] which results in increased abundance of Trehalose (PMID 31319158)
- [Dichlorvos affects triglyceride homeostasis] which results in decreased abundance of Triglycerides (PMID 31319158)
